Organism: Mus musculus
Source: MitoCarta3.0 (Rath et al. 2021, PMID:33174596)

Members (9):
- Tomm7 (translocase of outer mitochondrial membrane 7): (outer membrane)
- Tomm6 (translocase of outer mitochondrial membrane 6): (outer membrane)
- Tomm5 (translocase of outer mitochondrial membrane 5): (outer membrane)
- Tomm34 (translocase of outer mitochondrial membrane 34): (outer membrane)
- Tomm70a (translocase of outer mitochondrial membrane 70A): (outer membrane)
- Tomm20 (translocase of outer mitochondrial membrane 20): (outer membrane)
- Tomm40l (translocase of outer mitochondrial membrane 40-like): (outer membrane)
- Tomm40 (translocase of outer mitochondrial membrane 40): (outer membrane)
- Tomm22 (translocase of outer mitochondrial membrane 22): (outer membrane)

Mitochondrial pathway: TOM
Parent terms: is a Protein import and sorting
